Mitogens
Mus musculus, Comparative Toxicogenomics Database, MeSH D008934

Mitogens results in increased expression of protein:
- Ifng, Il10, Il2, Il4, Ldlr (PMID 30664314)

Mitogens results in increased secretion of protein:
- Ifng (PMID 30536526)

Interactions in context:
- fluorotelomer alcohols inhibits the reaction [Mitogens results in increased secretion of IFNG protein] (PMID 30536526)

Effects on cell and tissue processes:
- Mitogens affects cholesterol metabolic process, in Spleen, T-Lymphocytes, Cytosol (PMID 30664314)
- Mitogens affects cholesterol metabolic process, in Spleen, T-Lymphocytes, Cell Nucleus (PMID 30664314)
- [Mitogens affects cholesterol metabolic process] which results in increased abundance of Cholesterol, in Spleen, T-Lymphocytes, Cytosol (PMID 30664314)
- [Mitogens affects cholesterol metabolic process] which results in increased abundance of Cholesterol, in Spleen, T-Lymphocytes, Cell Nucleus (PMID 30664314)
- 2-oxothiazolidine-4-carboxylic acid promotes the reaction [Mitogens results in increased lymphocyte activation], in Lymphocytes, Cells, Cultured (PMID 3742607)
- Mercaptoethanol promotes the reaction [Mitogens results in increased lymphocyte activation], in Lymphocytes, Cells, Cultured (PMID 3742607)
- Mitogens results in increased lymphocyte activation, in Lymphocytes, Cells, Cultured (PMID 3742607)
- Mitogens results in increased mitotic cell cycle process, in RAW 264.7 Cells (PMID 30695037)
- Mitogens results in increased positive regulation of cell population proliferation, in Spleen, Lymphocytes (PMID 30664314)
- Mitogens results in increased positive regulation of extrathymic T cell differentiation, in Spleen, CD4-Positive T-Lymphocytes (PMID 30664314)
- Mitogens results in increased positive regulation of extrathymic T cell differentiation, in Spleen, CD8-Positive T-Lymphocytes (PMID 30664314)
- Mitogens results in increased positive regulation of inflammatory response, in RAW 264.7 Cells (PMID 30695037)
- fluorotelomer alcohols inhibits the reaction [Mitogens results in increased positive regulation of lymphocyte proliferation], in Lymphocytes, Cells, Cultured (PMID 30536526)
- Mitogens results in increased positive regulation of lymphocyte proliferation, in Lymphocytes (PMID 30536526)
- Mitogens results in increased positive regulation of macrophage proliferation, in RAW 264.7 Cells (PMID 30695037)
- enterotoxin C, staphylococcal analog inhibits the reaction [Mitogens results in increased positive regulation of T cell proliferation], in Spleen, T-Lymphocytes (PMID 26099602)
- enterotoxin C, staphylococcal analog inhibits the reaction [Paraquat promotes the reaction [Mitogens results in increased positive regulation of T cell proliferation]], in Spleen, T-Lymphocytes (PMID 26099602)
- Mitogens results in increased positive regulation of T cell proliferation, in Spleen, T-Lymphocytes (PMID 26099602)
- Paraquat promotes the reaction [Mitogens results in increased positive regulation of T cell proliferation], in Spleen, T-Lymphocytes (PMID 26099602)
